Pathway figure: Expression of genes in the metabolic pathway
Paper: Integrative transcriptome and WGCNA analysis reveal key genes mainly in response to Alternaria alternata in Populus simonii × P. nigra
. Siyuan Liu, et al. Front Plant Sci. 2025;16(NA). PMC11873080, F3
Candidate Homo sapiens genes, from OCR of the figure and alias matching: ADM, YME1L1, MPI, PMM2, TMEM11, CAMLG, NOS1, NOS2, NOS3, TBX1, TMEM37, ZNF346, MAPK1, MAPK3, MAPK11, MAPK12, MAPK13, MAPK14, MAPK8, MAPK9, MAPK10, MAP3K2, MAP2K2, MAP2K1, PADI3, MAP2K4, CD200, MAP2K3

Caption: Expression of genes in the metabolic pathway. CDPK, Calmodulin-domain Protein Kinases; Rboh, Respiratory burst oxidase homologue; CNGCs, Cyclic nucleotide-gated channels; CaML, Calcium-mediated signal regulator of cyclophilin ligand gene; WRKY1/2, Transcription factor WRKY1/2; NPR1, Nonexpressor of pathogenesis-related genes 1; TGA, TransGlutaminase Antibody; PR-1, pathogenesis-related protein 1; JAR1, Jasmonate-amido acid synthetase 1; COI1, Coronatine-insensitive protein 1; JAZ, Jasmonate ZIM domain-containing protein; MYC2, Transcription factor MYC2; FLS2, Flagellin-sensitive 2; BAK1, brassinosteroid insensitive 1-associated receptor kinase 1; MEKK1, Mitogen-activated protein kinase kinase 1; MKK1/2, Mitogen-activated protein kinase kinase 1/2; MKK4/5, Mitogen-activated protein kinase kinase 4/5; MPK3/6, Mitogen-activated protein kinase 3/6; VIP1, Vegetable insecticidal protein 1; PR1, Pathogenesis-related protein 1; WRKY22, Transcription factor WRKY22; NDPK2, ucleoside-diphosphate kinase; MKK3, Mitogen-activated protein kinase kinase 3; MPK1_2, Mitogen-activated protein kinase 1_2
